# References for The Gordonia Outer Membrane Porin (GjpA) Family (TC 1.B.89)

Jiménez-Galisteo, G., E. Fusté, E. Muñoz, T. Vinuesa, T.G. Villa, R. Benz, A. Domínguez, and M. Viñas. (2017). Identification and characterization of a cell wall porin from Gordonia jacobaea. J Gen Appl Microbiol 63: 266-273.